diadenosine tetraphosphate
Rattus norvegicus, Comparative Toxicogenomics Database, MeSH C020733

Interactions in context:
- diadenosine tetraphosphate inhibits the reaction [Methamphetamine results in increased cleavage of CASP3 protein] (PMID 19442829)
- diadenosine tetraphosphate inhibits the reaction [Methamphetamine results in decreased expression of TH protein] (PMID 19442829)
